Reaction: 2-Methoxy-9-phenyl-1H-phenalen-1-one (MNXM19309) = Anigorufone (MNXM8301)
Not balanced or not checked.
Compounds:
- 2-Methoxy-9-phenyl-1H-phenalen-1-one (MNXM19309; chebi:174737), C20H14O2, charge 0, SMILES COC1=CC2=C3C(=CC=C2)C=CC(C2=CC=CC=C2)=C3C1=O
- Anigorufone (MNXM8301; chebi:189798), C19H12O2, charge 0, SMILES O=C1C(O)=CC2=C3C(=CC=C2)C=CC(C2=CC=CC=C2)=C13

The same reaction in each source database:
- MetaCyc: anigorufone => methoxyanigorufone
- ModelSEED: 2-hydroxy-9-phenyl-phenalen-1-one = 1H-Phenalen-1-one, 2-methoxy-9-phenyl-

Names: RXN-11256.c

Source identifiers: MetaCyc RXN-11256, ModelSEED rxn21582
MetaNetX MNXR116809
